KRR1: innate immunity interactions
Curated in InnateDB. Organism: Homo sapiens.

BMI1 interacts with KRR1 (physical association). coimmunoprecipitation, epithelial cell, prostate gland, PMID 24457600; affinity chromatography technology, PMID 24457600
Phosphorylation of KRR1 by SRPK1 (phosphorylation reaction; SRPK1 as enzyme, KRR1 as enzyme target). protein kinase assay, PMID 23602568
RNF2 interacts with KRR1 (physical association). anti bait coimmunoprecipitation, epithelial cell, prostate gland, PMID 24457600; affinity chromatography technology, PMID 24457600
SUZ12 interacts with KRR1 (physical association). anti bait coimmunoprecipitation, epithelial cell, prostate gland, PMID 24457600; affinity chromatography technology, PMID 24457600